hsp70l (ZFIN:ZDB-GENE-050321-1)
GO-CAM causal activity model. Organism: Danio rerio.

Annotated activities:
- hsp70l acts causally upstream of or within response to cadmium ion [PMID 17706735]
- hsp70l acts causally upstream of or within response to metal ion [PMID 26354112]
- hsp70l acts causally upstream of or within definitive hemopoiesis [PMID 24787902]
- hsp70l acts causally upstream of or within response to heat [PMID 10751183]
- hsp70l acts causally upstream of or within blood vessel development [PMID 23139789]